ARCN1 (Homo sapiens): relations recorded in Comparative Toxicogenomics Database

ARCN1 is affected by (-)-epigallocatechin 3-gallate [PMID 31195006]; 17beta-hydroxy-17-methylestra-4,9,11-trien-3-one [PMID 17152098]; 2,4,6-tribromophenol [PMID 31675489]; 2-amino-14,16-dimethyloctadecan-3-ol [PMID 32044396]; 3,3',5,5'-tetrabromobisphenol A [PMID 31675489]; Bisphenol B [PMID 34186270]; acrolein [PMID 32699268]; alpha-pinene [PMID 32699268]; bisphenol A [PMID 31629898, 31675489, 32145629, 34186270, 37567409]; cadmium dichloride [PMID 21297351, 26472689]; caffeine [PMID 31195006]; chloropicrin [PMID 26352163]; chloroquine [PMID 29940786]; cobalt dichloride [PMID 19320972]; cyclosporin A [PMID 20106945, 25562108]; dicrotophos [PMID 28302478]; doxorubicin [PMID 29803840]; hydralazine [PMID 17183730]; ivermectin [PMID 32959892]; ozone [PMID 32699268, 35430440]; phenol red [PMID 31629898]; ribonucleotide; sodium arsenite [PMID 24866292, 30528433]; thapsigargin [PMID 22378314]; titanium dioxide [PMID 30910687].
ARCN1 is affected by tunicamycin [PMID 22378314]; valproic acid [PMID 17183730]; volatile organic compound [PMID 32699268].